KEGG pathway analysis of differentially expressed genes on signaling pathways regulating pluripotency of stem cells in AML patient group with low beta-catenin levels vs controls
Transcriptome Analysis of Beta-Catenin-Related Genes in CD34+ Haematopoietic Stem and Progenitor Cells from Patients with AML. B. Altinok Gunes, et al. Mediterr J Hematol Infect Dis. 2024;16(1). PMC11232677, F8

KEGG pathway analysis of differentially expressed genes on signaling pathways regulating pluripotency of stem cells in AML patient group with low beta-catenin levels vs controls. Red color represents up-regulated in AML, green color represents down-regulated in AML patients

Candidate Homo sapiens genes, from OCR of the figure and alias matching: PSC, JAK1, STAT3, LIF, LIFR, PIK3R3, NODAL, SMAD4, SOX2, TBX3, SMAD5, DUSP9, BMP4, BMPR2, TCF3, APC, FZD3, NANOG, SKIL, IGF1, CTNNB1, REST, RIF1
